# KIAA0040
Organism: Homo sapiens
Identifier: Q15053
Protein name: Uncharacterized protein KIAA0040

Regulation collected from pathway and interaction resources:
FOXP3 (Forkhead box protein P3) regulates transcription of KIAA0040 [HTRIdb; PMID 20554955]

Intercellular roles and location: intracellular, transmembrane